# The Ion Transporting beta-Alanine Nanodot (Ala-CD) Family (TC 1.D.169)

Transporter Classification Database family. Class 1: Channels/Pores; subclass 1.D: Non-Ribosomally Synthesized Channels.

The Ion Transporting Carbon Nanodot (C-ND) Family Carbon nanodots synthesized from beta-alanine (Ala-CDs) and detonation nanodiamonds (NDs) were examined (Shatursky et al. 2022). Ala-CDs and NDs increased the extracellular concentrations of neurotransmitters and decreased acidification of synaptic vesicles but did not change the lipid order of the membrane. Both nanoparticles, Ala-CDs and NDs, were capable of increasing the conductance of a black lipid membrane (BLM) by inducing stable potential-dependent cation-selective pores. Introduction of a divalent cation, Zn2+ or Cd2+ on the particles` application side (cis-side) increased the rate of Ala-CDs pore-formation in the BLM. The application of positive potential (+100 mV) to the cis-chamber with Ala-CDs or NDs also activated insertion as compared with a negative potential (-100 mV). The Ala-CD pores exhibited a wide-range distribution of conductances between 10 and 60 pS and a consecutive increase in conductance of each major peak by ~10pS, which suggested the clustering of the same basic ion-conductive structure. NDs also formed ion-conductive pores ranging from 6 pS to 60 pS with the major peak of conductance at ~12 pS in cholesterol-containing membranes. Observed Ala-CDs and NDs-induced increases in transmembrane current that coincided with the disturbance of excitatory and inhibitory neurotransmitter transport in nerve terminals (Shatursky et al. 2022).